Organism: Canis lupus familiaris (Dog) (Canis familiaris)

Member: Ankyrin repeat and SOCS box protein 17, gene ASB17, UniProt Q8HYV8
  Function: May be a substrate-recognition component of a SCF-like ECS (Elongin-Cullin-SOCS-box protein) E3 ubiquitin-protein ligase complex which mediates the ubiquitination and subsequent proteasomal degradation of target proteins.
Member: Breast cancer type 1 susceptibility protein homolog, gene BRCA1, UniProt Q95153, EC 2.3.2.27
  S-ubiquitinyl-[E2 ubiquitin-conjugating enzyme]-L-cysteine + [acceptor protein]-L-lysine = [E2 ubiquitin-conjugating enzyme]-L-cysteine + N(6)-ubiquitinyl-[acceptor protein]-L-lysine.
  Location: Nucleus. Chromosome. Cytoplasm
  Function: E3 ubiquitin-protein ligase that specifically mediates the formation of 'Lys-6'-linked polyubiquitin chains and plays a central role in DNA repair by facilitating cellular responses to DNA damage. It is unclear whether it also mediates the formation of other types of polyubiquitin chains. The BRCA1-BARD1 heterodimer coordinates a diverse range of cellular pathways such as DNA damage repair, ubiquitination and transcriptional regulation to maintain genomic stability. Regulates centrosomal microtubule nucleation. Required for appropriate cell cycle arrests after ionizing irradiation in both the S-phase and the G2 phase of the cell cycle. Required for FANCD2 targeting to sites of DNA damage. Inhibits lipid synthesis by binding to inactive phosphorylated ACACA and preventing its dephosphorylation. Contributes to homologous recombination repair (HRR) via its direct interaction with PALB2, fine-tunes recombinational repair partly through its modulatory role in the PALB2-dependent loading of BRCA2-RAD51 repair machinery at DNA breaks. Component of the BRCA1-RBBP8 complex which regulates CHEK1 activation and controls cell cycle G2/M checkpoints on DNA damage via BRCA1-mediated ubiquitination of RBBP8. Acts as a transcriptional activator.
Member: F-box/LRR-repeat protein 15, gene FBXL15, UniProt E2RKN7
  Location: Cytoplasm
  Function: Substrate recognition component of a SCF (SKP1-CUL1-F-box protein) E3 ubiquitin-protein ligase complex which mediates the ubiquitination and subsequent proteasomal degradation of SMURF1, thereby acting as a positive regulator of the BMP signaling pathway. Required for dorsal/ventral pattern formation and bone mass maintenance. Also mediates ubiquitination of SMURF2 and WWP2 (By similarity).
Member: E3 ubiquitin-protein ligase RING1, gene RING1, UniProt Q5TJF3, EC 2.3.2.27
  S-ubiquitinyl-[E2 ubiquitin-conjugating enzyme]-L-cysteine + [acceptor protein]-L-lysine = [E2 ubiquitin-conjugating enzyme]-L-cysteine + N(6)-ubiquitinyl-[acceptor protein]-L-lysine.
  Location: Nucleus speckle
Member: Suppressor of cytokine signaling 3, gene SOCS3, UniProt Q68AM8
  Function: SOCS family proteins form part of a classical negative feedback system that regulates cytokine signal transduction. SOCS3 is involved in negative regulation of cytokines that signal through the JAK/STAT pathway (By similarity). Inhibits signal transduction by binding to transmembrane signaling receptors including IL6ST/gp130, LIFR, EPOR, INSR, IL12RB2, CSF3R/G-CSF-R and LEPR. Binding to JAK2 inhibits its kinase activity and regulates IL6 signaling. Suppresses fetal liver erythropoiesis. Regulates onset and maintenance of allergic responses mediated by T-helper type 2 cells (By similarity). Probable substrate recognition component of a SCF-like ECS (Elongin BC-CUL2/5-SOCS-box protein) E3 ubiquitin-protein ligase complex which mediates the ubiquitination and subsequent proteasomal degradation of target proteins (By similarity). Upon OSM stimulation, negatively regulates the JAK-STAT signaling mediated through type II OSM receptor complex by interacting directly with JAK1 (By similarity).
Member: von Hippel-Lindau disease tumor suppressor, gene VHL, UniProt Q5Q9Z2
  Location: Cytoplasm. Cell membrane; Peripheral membrane protein. Endoplasmic reticulum. Nucleus
  Function: Involved in the ubiquitination and subsequent proteasomal degradation via the von Hippel-Lindau ubiquitination complex. Seems to act as a target recruitment subunit in the E3 ubiquitin ligase complex and recruits hydroxylated hypoxia-inducible factor (HIF) under normoxic conditions. Involved in transcriptional repression through interaction with HIF1A, HIF1AN and histone deacetylases. Ubiquitinates, in an oxygen-responsive manner, ADRB2. Acts as a negative regulator of mTORC1 by promoting ubiquitination and degradation of RPTOR.
  Evidence for the pathway: by similarity

Pathway: protein ubiquitination (protein modification) in Canis lupus familiaris (Dog) (Canis familiaris).
